RHEA:15401: dolichyl-phosphate beta-glucosyltransferase

Enzyme classification: EC 2.4.1.117, dolichyl-phosphate beta-glucosyltransferase
Equation: a di-trans,poly-cis-dolichyl phosphate + UDP-alpha-D-glucose = a di-trans,poly-cis-dolichyl beta-D-glucosyl phosphate + UDP
Participants:
- a di-trans,poly-cis-dolichyl phosphate: POLYMER:19498; formula C20H35O4P(C5H8)n-1, charge (-2)(0)n-1; polymer of CHEBI:57683
- UDP-alpha-D-glucose [UDP-α-D-glucose(2−)]: CHEBI:58885; formula C15H22N2O17P2, charge -2; SMILES O=c1ccn([C@@H]2O[C@H](COP(=O)([O-])OP(=O)([O-])O[C@H]3O[C@H](CO)[C@@H](O)[C@H](O)[C@H]3O)[C@@H](O)[C@H]2O)c(=O)[nH]1
- a di-trans,poly-cis-dolichyl beta-D-glucosyl phosphate: POLYMER:19502; formula C26H46O9P(C5H8)n-1, charge (-1)(0)n-1; polymer of CHEBI:57525
- UDP [UDP(3−)]: CHEBI:58223; formula C9H11N2O12P2, charge -3; SMILES O=c1ccn([C@@H]2O[C@H](COP(=O)([O-])OP(=O)([O-])[O-])[C@@H](O)[C@H]2O)c(=O)[nH]1
Status: approved, chemically balanced.
Gene Ontology function: GO:0004581 dolichyl-phosphate beta-glucosyltransferase activity
Cross-references: MetaCyc 2.4.1.117-RXN; KEGG R01005

Enzymes curated in Swiss-Prot (11 proteins, 7 organisms):
- Homo sapiens (Human): ALG5, Dolichyl-phosphate beta-glucosyltransferase (Q9Y673; physiological direction left-to-right; experimental; PMID:10359825)
- Saccharomyces cerevisiae (strain ATCC 204508 / S288c) (Baker's yeast): ALG5, Dolichyl-phosphate beta-glucosyltransferase (P40350; physiological direction left-to-right; experimental; PMID:8076653)
- Trichomonas vaginalis (strain ATCC PRA-98 / G3): ALG5E, Dolichyl-phosphate beta-glucosyltransferase ALG5E (A2DSR8; physiological direction left-to-right; experimental; PMID:18552282); ALG5A, Dolichyl-phosphate beta-glucosyltransferase ALG5A (A2DZE8; physiological direction left-to-right; experimental; PMID:18552282); ALG5D, Dolichyl-phosphate beta-glucosyltransferase ALG5D (A2E3C6; physiological direction left-to-right; experimental; PMID:18552282); ALG5B, Dolichyl-phosphate beta-glucosyltransferase ALG5B (A2EK20; physiological direction left-to-right; experimental; PMID:18552282); ALG5C, Dolichyl-phosphate beta-glucosyltransferase ALG5C (A2ELE6; physiological direction left-to-right; experimental; PMID:18552282)
- Dictyostelium discoideum (Social amoeba): alg5, Dolichyl-phosphate beta-glucosyltransferase (Q54J42; physiological direction left-to-right; by similarity)
- Drosophila melanogaster (Fruit fly): wol, Dolichyl-phosphate beta-glucosyltransferase (Q9VLQ1; physiological direction left-to-right; by similarity)
- Mus musculus (Mouse): Alg5, Dolichyl-phosphate beta-glucosyltransferase (Q9DB25; physiological direction left-to-right; by similarity)
- Schizosaccharomyces pombe (strain 972 / ATCC 24843) (Fission yeast): alg5, Dolichyl-phosphate beta-glucosyltransferase (O60061; physiological direction left-to-right; by similarity)

Literature: PMID:5273893, PMID:849929, PMID:438216
